Synthesis of fluorosurfactants
Design and
Synthesis of Fluorosurfactants for Microfluidic
Droplet-Based Bioapplications. Xiangke Li, et al. Polym Sci Technol. 2025 Oct 15;2(2). PMC12937101, F9

Synthesis of fluorosurfactants. (a) Reaction pathway for creating PFPE Macro-RAFT Agents and (b) various functional monomers employed in fluorosurfactant production. Reproduced with permission from ref . Copyright 2024 American Chemical Society
